Reaction: acetyl-CoA:S-substituted L-cysteine N-acetyltransferase
KEGG reaction R04950

Equation
Acetyl-CoA + S-Substituted L-cysteine <=> CoA + S-Substituted N-acetyl-L-cysteine

Compounds
  CoA (C00010, C21H36N7O16P3S)
  Acetyl-CoA (C00024, C23H38N7O17P3S)
  S-Substituted L-cysteine (C05726, C3H6NO2SR)
  S-Substituted N-acetyl-L-cysteine (C05727, C5H8NO3SR)

Substrate-product pairs
  CoA / Acetyl-CoA (RC00004)
  S-Substituted L-cysteine / S-Substituted N-acetyl-L-cysteine (RC00064)

Pathways
  Glutathione metabolism (map00480)
  Metabolic pathways (map01100)

Enzymes
  cysteine-S-conjugate N-acetyltransferase (EC 2.3.1.80)

Orthologs
  N-acetyltransferase 8 (NAT8, K20838): human NAT8

Cross-references
  RHEA: 19216
